Pathway figure: L-Serine Biosynthesis PathwayDe novo biosynthesis of serine is crucial to provide the organism with sufficient levels of this amino acid
Paper: Neu-Laxova Syndrome Is a Heterogeneous Metabolic Disorder Caused by Defects in Enzymes of the L-Serine Biosynthesis Pathway. Rocio Acuna-Hidalgo, et al. Am J Hum Genet. 2014 Sep 4;95(3):285-293. PMC4157144, F3
Text mining of the figure suggests these Homo sapiens genes: PHGDH, PSAT1, PSPH

Caption: L-Serine Biosynthesis PathwayDe novo biosynthesis of serine is crucial to provide the organism with sufficient levels of this amino acid. The first and limiting step of this pathway is the conversion of 3-phosphoglycerate to 3-phosphohydroxypiruvate by PHGDH (encoded by PHGDH). This is followed by the conversion of 3-phosphohydroxypiruvate to O-phosphoserine by PSAT (encoded by PSAT1). This reaction is accompanied by the transformation of glutamate to α-ketoglutarate and requires the presence of pyridoxal phosphate (PLP). The final step in serine biosynthesis is catalyzed by PSPH (encoded by PSPH), which gives rise to L-serine, the final product of this pathway.
